lead acetate
Sus scrofa, Comparative Toxicogenomics Database, MeSH C008261

Lead acetate results in increased expression of mRNA:
- AKT1, MTOR (PMID 29273543)
- HSP90B1, HSPA5 (PMID 17464326)

Lead acetate results in decreased expression of mRNA:
- AMH, FSHR, INHBB (PMID 29273543)

Interactions in context:
- lead acetate results in decreased expression of and results in decreased secretion of AMH protein (PMID 29273543)
- lead acetate inhibits the reaction [FSHB protein results in increased chemical synthesis of Estradiol] (PMID 29273543)
- lead acetate results in decreased expression of and results in decreased secretion of [INHBB protein binds to INHA protein] (PMID 29273543)
- lead acetate results in decreased expression of and results in decreased secretion of INHBB protein (PMID 29273543)

Effects on cell and tissue processes:
- lead acetate results in increased activation of protein kinase B activity, in Sertoli Cells, Cells, Cultured (PMID 29273543)
- lead acetate results in increased negative regulation of cell death, in Sertoli Cells, Cells, Cultured (PMID 29273543)
- lead acetate results in increased positive regulation of p38MAPK cascade, in Sertoli Cells, Cells, Cultured (PMID 29273543)
